Organisms with evidence: Aspergillus fumigatus
Source: MetaCyc
The source copy stores no step order; order and directions below are inferred from shared metabolites.

Steps:
1. L-phenylalanine + L-serine + 2 ATP => cyclo(L-phenylalanyl-L-seryl) + 2 ADP + 2 phosphate + 2 H+ (EC 6.3.2.-)
   enzyme: cyclo (L-Phe-L-Ser) synthetase [Aspergillus fumigatus], encoded by gliP (AFUA_6G09660)
2. cyclo(L-phenylalanyl-L-seryl) + 2 reduced [NADPH-hemoprotein reductase] + 2 oxygen => 3-benzyl-3,6-dihydroxy-6-(hydroxymethyl)-diketopiperazine + 2 oxidized [NADPH-hemoprotein reductase] + 2 H2O (EC 1.14.14.-)
   enzyme: cyclo(L-Phe-L-Ser) hydroxylase [Aspergillus fumigatus], encoded by gliC (AFUA_6G09670)
3. 3-benzyl-3,6-dihydroxy-6-(hydroxymethyl)-diketopiperazine + 2 glutathione => 3-benzyl-3,6 -bis(glutathione)- 6-(hydroxymethyl)-diketopiperazine + 2 H2O (EC 2.5.1.18)
   enzyme: glutathione S-transferase [Aspergillus fumigatus], encoded by gliG (AFUA_6G09690)
4. 3-benzyl-3,6 -bis(glutathione)- 6-(hydroxymethyl)-diketopiperazine => 3-benzyl-3,6 -bis(cysteinylglycine)- 6-(hydroxymethyl)-diketopiperazine + 2 5-oxo-L-proline (EC 4.3.2.-)
   enzyme: γ-glutamylcyclotransferase [Aspergillus fumigatus], encoded by gliK (AFUA_6G09700)
5. 3-benzyl-3,6 -bis(cysteinylglycine)- 6-(hydroxymethyl)-diketopiperazine + 2 H2O => 3-benzyl-3,6 -bis(cysteinyl)- 6-(hydroxymethyl)-diketopiperazine + 2 glycine (EC 3.4.13.19)
   enzyme: 3-benzyl-3,6 -bis(cysteinylglycine)-6-(hydroxymethyl)-diketopiperazine dipeptidase [Aspergillus fumigatus], encoded by gliJ (AFUA_6G09650); activated by Mn2+, Zn2+
6. 3-benzyl-3,6 -bis(cysteinyl)- 6-(hydroxymethyl)-diketopiperazine + 2 H2O => 3-benzyl-3,6 -dithio-6-(hydroxymethyl)-diketopiperazine + 2 ammonium + 2 pyruvate (EC 4.4.1.-)
   enzyme: 3-benzyl-3,6 -bis(cysteinyl)- 6-(hydroxymethyl)-diketopiperazine lyase, gene not recorded (protein C-S lyase subunit); cofactors: pyridoxal 5'-phosphate
   enzyme: 3-benzyl-3,6 -bis(cysteinyl)- 6-(hydroxymethyl)-diketopiperazine lyase [Aspergillus fumigatus], encoded by Glil
7. 3-benzyl-3,6 -dithio-6-(hydroxymethyl)-diketopiperazine + oxygen => 3-benzyl-3,6 -disulfide-6-(hydroxymethyl)-diketopiperazine + hydrogen peroxide (EC 1.8.3.2)
   enzyme: 3-benzyl-3,6 -dithio-6-(hydroxymethyl)-diketopiperazine oxidase [Aspergillus fumigatus], encoded by gliT (AFUA_6G09740); cofactors: FAD
8. 3-benzyl-3,6 -disulfide-6-(hydroxymethyl)-diketopiperazine => N-desmethyl-gliotoxin
   no enzyme is linked to this step in the database
9. S-adenosyl-L-methionine + N-desmethyl-gliotoxin => gliotoxin + S-adenosyl-L-homocysteine + H+ (EC 2.1.1.-)
   enzyme: N-desmethyl-gliotoxin N-methyltransferase [Aspergillus fumigatus], encoded by gliN (AFUA_6G09720)

Genes (8): gliP, gliC, gliG, gliK, gliJ, Glil, gliT, gliN

This is the pathway gliotoxin biosynthesis

Identifier: PWY-7533
Pathway class: Toxin Biosynthesis
Expected taxonomic range: Aspergillaceae; Fungi
